naphthalene degradation (aerobic)

Source: MetaCyc pathway diagram

Processes:
1. NADH + naphthalene + O2 + H+ => (1R,2S)-1,2-dihydronaphthalene-1,2-diol + NAD+
   catalysed by: naphthalene 1,2-dioxygenase complex (NdoB, NdoC, NdoR, NdoA); nitroarene dioxygenase complex (nitroarene dioxygenase complex ferredoxin reductase component, nitroarene dioxygenase complex oxygenase component β subunit, nitroarene dioxygenase complex ferredoxin component, nitroarene dioxygenase complex oxygenase component α subunit); chlorobenzene dioxygenase (chlorobenzene dioxygenase terminal oxidase small subunit, chlorobenzene dioxygenase terminal oxidase large subunit, chlorobenzene dioxygenase terminal oxidase ferredoxin reductase subunit, chlorobenzene dioxygenase terminal oxidass ferredoxin subunit); NDO (naphthalene 1,2-dioxygenase complex ferredoxin component, naphthalene 1,2-dioxygenase complex oxygenase component β subunit, naphthalene 1,2-dioxygenase complex ferredoxin reductase component, naphthalene 1,2-dioxygenase complex oxygenase component α subunit)
2. (1R,2S)-1,2-dihydronaphthalene-1,2-diol + NAD+ => NADH + naphthalene-1,2-diol + H+
   catalysed by: NahB (inhibited by EDTA, 2,2'-dipyridyl, p-chloromercuribenzoate, 8-hydroxyquinoline)
3. naphthalene-1,2-diol + O2 => H+ + 2-hydroxychromene-2-carboxylate
   catalysed by: NahC (inhibited by Co2+, 1,2-naphthoquinone, Fe3+, bathophenanthroline sulfonate, 8-hydroxyquinoline, Cu2+, o-phenanthroline, 4-methylcatechol, Hg2+, 3-methylcatechol, 2,2'-dipyridyl)
4. 2-hydroxychromene-2-carboxylate => trans-O-hydroxybenzylidenepyruvate
   catalysed by: NahD
5. H2O + trans-O-hydroxybenzylidenepyruvate => salicylaldehyde + pyruvate
   catalysed by: NahE
6. NAD+ + H2O + salicylaldehyde => 2 H+ + salicylate + NADH
   catalysed by: NahF

Identifier: PWY-5427
